Reaction: H2O + NADPH <-> Adenosine 2',5'-bisphosphate + Reduced nicotinamide nucleotide (SABIO-RK)

Arabidopsis thaliana: NAD+ diphosphatase (EC 3.6.1.22), NUDT19 (Q94A82). Source: Molecular characterization of organelle-type Nudix hydrolases in Arabidopsis (PMID 18815383).
  - H2O + NADPH => Adenosine 2',5'-bisphosphate + Reduced nicotinamide nucleotide; tissue leaf; cofactor Mg2+
  values for mutant without transit peptide N-terminal His-tagged, pH 8.0, 37.0 °C: Km(NADPH) 3.69e-05 M, kcat(NADPH) 0.59 s^-1, kcat/Km(NADPH) 1.6e+04 M^-1 s^-1